A novel potentially transforming somatic mutation in CSF2RB gene in breast cancer
Discovery of a novel potentially transforming somatic mutation in CSF2RB gene in breast cancer. Mamoon Rashid, et al. Cancer Med. 2021 Nov;10(22):8138-8150. PMC8607246, F2

Characterization of KAIMRC1 cells on protein level. (A) Western blot analysis of the KAIMRC1 cell line in normal (+) and serum‐starved conditions(‐) against P‐CSF2RB, CSF2RB, P‐AKT1, AKT1, JAK2, P‐JAK2, STAT3, P‐STAT3, STAT5, mTOR, and P‐mTOR. Ligand‐independent activation of AKT/mTOR pathway, as well as the JAK2/STAT pathway, was observed. (B) Comparative Western blot analysis of KAIMRC1, MDA‐MB‐231, and MCF‐7 cell lines against CSF2RB. (C) Schematic representation of proposed activation of the AKT/mTOR pathway and JAK2/STAT pathway that might result in cell cycle survival and proliferation

Automatic matches of the figure's words to Homo sapiens gene names (unchecked): CSF2RB, JAK2, STAT3, MTOR, IL3, CSF2RA
Automatic matches of the figure's words to Mus musculus gene names (unchecked): Csf2rb, Jak2, Stat3, Mtor, Il3, Csf2ra
